MNXR109534: 1-chloro-2,2-bis(4'-chlorophenyl)ethane chloride-lyase

Reaction: H(+) (MNXM1) + chloride (MNXM735978) + unsym-Bis(4'-chlorophenyl)ethylene (MNXM7876) = 1-chloro-2,2-bis(4-chlorophenyl)ethane (MNXM4230)
Mass and charge balanced.
EC numbers: 4.5.1.-

The same reaction in each source database:
- KEGG R05385 (1-chloro-2,2-bis(4'-chlorophenyl)ethane chloride-lyase): 1-Chloro-2,2-bis(4'-chlorophenyl)ethane <=> unsym-Bis(4'-chlorophenyl)ethylene + Hydrochloric acid
- ModelSEED rxn03686 (1-Chloro-2,2-bis(4'-chlorophenyl)ethane chloride-lyase; R05385): DDMS = H+ + Cl- + DDNU
